Pathway figure: Plasmid integration sites give mechanistic insights
Paper: A bacterial group II intron favors retrotransposition into plasmid targets. Kenji Ichiyanagi, et al. Proc Natl Acad Sci U S A. 2003 Dec 23;100(26):15742-15747. PMC307638, F5

Caption: Plasmid integration sites give mechanistic insights. (A) Map of plasmid retrotransposition sites. Genes on the plasmid, ltrB, kanR interrupted by gpI (td intron), repD, repE, camR(+), and camR(–) (for Gram-negative camR), and truncated tnpA, are indicated as large arrows. The coordinates of the truncated ltrB gene are 1625–5894, group II intron 1803–5818, ltrA 2376–4185, kanR 4236–5550, group I intron 4559–4951. The small arrows outside the plasmid indicate positions and orientations of retrotransposition events identified in this study (). Unidirectional plasmid replication begins at pAMβ ori and proceeds in the same direction as repE (inner circle). The recA status of the host and endonuclease (Endo) status of the plasmid for specific events are indicated by arrows as described in the rectangular box. (B) Pathways for retromobility. Retrohoming into dsDNA () (a) is contrasted with the ssDNA-targeted retrotransposition pathway at the replication fork as described in this and previous work () (b). Reaction steps are as follows: 1, reverse splicing into DNA target; 2, bottom-strand cleavage by LtrA endonuclease; 3, cDNA synthesis by LtrA reverse transcriptase; 4, removal of intron RNA and second-strand cDNA synthesis; 5, repair synthesis.
